POLR2H: innate immunity interactions
Curated in InnateDB. Organism: Homo sapiens.

- RNF2 interacts with POLR2H (physical association). anti bait coimmunoprecipitation, epithelial cell, prostate gland, PMID 24457600; affinity chromatography technology, PMID 24457600